Organism: Leishmania donovani

Sub-pathway: S-adenosylmethioninamine from S-adenosyl-L-methionine
Step 1 of 1: S-adenosylmethionine decarboxylase proenzyme, UniProt Q25264, EC 4.1.1.50
  S-adenosyl-L-methionine + H(+) = S-adenosyl 3-(methylsulfanyl)propylamine + CO2 [RHEA:15981]
  Cofactors: pyruvate

Pathway: S-adenosylmethioninamine biosynthesis (amine and polyamine biosynthesis) in Leishmania donovani.
